hsa-miR-5192
Mus musculus, miRTarBase

Content: experimentally tested microRNA to target interactions; genes are those of the organism named

Weak evidence from HITS-CLIP聽, PMID 24038734 (1):
Pxdn
